EC 4.1.1.9, malonyl-CoA decarboxylase (SABIO-RK enzyme)
Other names: malonyl-CoA carboxy-lyase (acetyl-CoA-forming); malonyl coenzyme A decarboxylase; malonyl-CoA carboxy-lyase
Class: Lyases > Carbon-carbon lyases > carboxy-lyases

Reactions measured:
- Malonyl-CoA <-> CO2 + Acetyl-CoA
- 2-Methylmalonyl-CoA <-> CO2 + Propanoyl-CoA